Organism: Actinobacillus pleuropneumoniae serotype 5b (strain L20)

Sub-pathway: chorismate from D-erythrose 4-phosphate and phosphoenolpyruvate
Step 2 of 7: 3-dehydroquinate synthase, gene aroB (APL_0193), UniProt A3MYR5, EC 4.2.3.4
  7-phospho-2-dehydro-3-deoxy-D-arabino-heptonate = 3-dehydroquinate + phosphate [RHEA:21968]
  Cofactors: Co(2+), Zn(2+), NAD(+)
  Location: Cytoplasm
  Evidence for the pathway: by sequence model
Step 3 of 7: 3-dehydroquinate dehydratase, gene aroQ (APL_1862), UniProt A3N3F8, EC 4.2.1.10
  3-dehydroquinate = 3-dehydroshikimate + H2O [RHEA:21096]
  Evidence for the pathway: by sequence model
Step 4 of 7: Shikimate dehydrogenase (NADP(+)), gene aroE (APL_1139), UniProt A3N1E3, EC 1.1.1.25
  shikimate + NADP(+) = 3-dehydroshikimate + NADPH + H(+) [RHEA:17737]
  Function: Involved in the biosynthesis of the chorismate, which leads to the biosynthesis of aromatic amino acids. Catalyzes the reversible NADPH linked reduction of 3-dehydroshikimate (DHSA) to yield shikimate (SA).
  Evidence for the pathway: by sequence model
Step 5 of 7: Shikimate kinase, gene aroK (APL_0194), UniProt A3MYR6, EC 2.7.1.71
  shikimate + ATP = 3-phosphoshikimate + ADP + H(+) [RHEA:13121]
  Cofactors: Mg(2+)
  Location: Cytoplasm
  Evidence for the pathway: by sequence model
Step 6 of 7: 3-phosphoshikimate 1-carboxyvinyltransferase, gene aroA (APL_0699), UniProt A3N063, EC 2.5.1.19
  3-phosphoshikimate + phosphoenolpyruvate => 5-O-(1-carboxyvinyl)-3-phosphoshikimate + phosphate [RHEA:21256]
  Location: Cytoplasm
  Evidence for the pathway: by sequence model
Step 7 of 7: Chorismate synthase, gene aroC (APL_0748), UniProt A3N0B0, EC 4.2.3.5
  5-O-(1-carboxyvinyl)-3-phosphoshikimate = chorismate + phosphate [RHEA:21020]
  Cofactors: FMNH2
  Function: Catalyzes the anti-1,4-elimination of the C-3 phosphate and the C-6 proR hydrogen from 5-enolpyruvylshikimate-3-phosphate (EPSP) to yield chorismate, which is the branch point compound that serves as the starting substrate for the three terminal pathways of aromatic amino acid biosynthesis. This reaction introduces a second double bond into the aromatic ring system.
  Evidence for the pathway: by sequence model

Pathway: chorismate biosynthesis (metabolic intermediate biosynthesis) in Actinobacillus pleuropneumoniae serotype 5b (strain L20).
